MNXR181494: alcohol dehydrogenase [NAD(P)+]

Reaction: (6E)-8-oxogeranial (MNXM1790) + NADPH (MNXM738702) = 10-hydroxynerol (MNXM33058) + NADP(+) (MNXM5)
Not balanced or not checked.
Compounds:
- (6E)-8-oxogeranial (MNXM1790; chebi:64239), C10H14O2, charge 0, SMILES C/C(C=O)=C\CC/C(C)=C/C=O
- NADPH (MNXM738702; chebi:57783), C21H26N7O17P3, charge -4, SMILES NC(=O)C1=CN([C@@H]2O[C@H](COP(=O)([O-])OP(=O)([O-])OC[C@H]3O[C@@H](N4C=NC5=C4N=CN=C5N)[C@H](OP(=O)([O-])[O-])[C@@H]3O)[C@@H](O)[C@H]2O)C=CC1
- 10-hydroxynerol (MNXM33058; metacycM:CPD-7979), C10H18O2, charge 0, SMILES C/C(=C/CO)CC/C=C(\C)CO
- NADP(+) (MNXM5; chebi:58349), C21H25N7O17P3, charge -3, SMILES NC(=O)C1=CC=C[N+]([C@@H]2O[C@H](COP(=O)([O-])OP(=O)([O-])OC[C@H]3O[C@@H](N4C=NC5=C4N=CN=C5N)[C@H](OP(=O)([O-])[O-])[C@@H]3O)[C@@H](O)[C@H]2O)=C1
EC numbers: 1.1.1.71 (alcohol dehydrogenase [NAD(P)(+)])

The same reaction in each source database:
- ModelSEED rxn36167 (alcohol dehydrogenase [NAD(P)+]; ALCOHOL-DEHYDROGENASE-NADP+-RXN.c.metaexp.CPD-7979_CPD-9978_NADP_NADPH; alcohol dehydrogenase [NAD(P)]; alcohol:NAD(P)+ oxidoreductase; aldehyde reductase (NADPH/NADH); retinal reductase): NADP + 10-hydroxynerol = NADPH + 3 H+ + 8-Oxogeranial
